# Notch signaling pathway
KEGG reference pathway map04330
Class: Environmental Information Processing > Signal transduction

The Notch signaling pathway is an evolutionarily conserved, intercellular signaling mechanism essential for proper embryonic development in all metazoan organisms in the Animal kingdom. The Notch proteins (Notch1-Notch4 in vertebrates) are single-pass receptors that are activated by the Delta (or Delta-like) and Jagged/Serrate families of membrane-bound ligands. They are transported to the plasma membrane as cleaved, but otherwise intact polypeptides. Interaction with ligand leads to two additional proteolytic cleavages that liberate the Notch intracellular domain (NICD) from the plasma membrane. The NICD translocates to the nucleus, where it forms a complex with the DNA binding protein CSL, displacing a histone deacetylase (HDAc)-co-repressor (CoR) complex from CSL. Components of an activation complex, such as MAML1 and histone acetyltransferases (HATs), are recruited to the NICD-CSL complex, leading to the transcriptional activation of Notch target genes.

## Interactions and regulation
Key: -> activation, -| inhibition, => induced expression, =| repressed expression, --- binding, -+- dissociation, ..> indirect effect, -/- lost interaction, ... state change.
FNG -> NOTCH1 group (NOTCH1, NOTCH2, NOTCH3, NOTCH4) (inhibition)
NOTCH1 group -> DTX
NOTCH1 group is linked to RBPSUH via Notch intracellular domain
RBPSUH => HES1/HES5; PTCRA; HEY; NRARP
RBPSUH --- SNW1
DLL -> NOTCH1 group
JAG1/JAG2 -> NOTCH1 group (inhibition)
ADAM17 -> NOTCH1 group
NUMBL -| NOTCH1 group
ITCH -| NOTCH1 group (ubiquitination)
the complex of APH1 + PSEN1/PSEN2 + PSENEN + NCSTN -> NOTCH1 group
the complex of EP300/PCAF + MAML -> RBPSUH
DVL -| NOTCH1 group
SPEN -| RBPSUH
the complex of HDAC1_2 + CTBP + HAIRLESS -| RBPSUH
HES1 -| RBPSUH
the complex of HDAC1_2 + GRO + HAIRLESS -| RBPSUH
the complex of HDAC1_2 + CIR + NCOR2 -| RBPSUH
NRARP -| RBPSUH
ATXN1 -| RBPSUH

## Orthologs on the map
segment polarity protein dishevelled (DVL, K02353): human DVL1, DVL2, DVL3
Notch 1 (NOTCH1, K02599): human NOTCH1, NOTCH2, NOTCH3, NOTCH4
C-terminal binding protein (CTBP, K04496) [EC 1.1.1.428]: human CTBP1, CTBP2
groucho (GRO, TLE, K04497): human TLE7, TLE1, TLE2, TLE3, TLE4, TLE6
E1A/CREB-binding protein (EP300, CREBBP, K04498) [EC 2.3.1.48]: human CREBBP, EP300
presenilin 1 (PSEN1, PS1, K04505) [EC 3.4.23.-]: human PSEN1
presenilin 2 (PSEN2, PS2, K04522) [EC 3.4.23.-]: human PSEN2
E3 ubiquitin-protein ligase Itchy (ITCH, AIP4, K05632) [EC 2.3.2.26]: human ITCH
fringe (FNG, K05948) [EC 2.4.1.222]: human LFNG, MFNG, RFNG
delta (DLL, K06051): human DLL3, DLL1, DLL4
jagged-1 (JAG1, CD339, K06052): human JAG1, JAG2
recombining binding protein suppressor of hairless (RBPSUH, RBPJK, K06053): human RBPJL, RBPJ
hairy and enhancer of split 1 (HES1, K06054): human HES1
hairy and enhancer of split 5 (HES5, K06055): human HES5
pre T-cell antigen receptor alpha (PTCRA, K06056): human PTCRA
numb (NUMBL, K06057): human NUMB, NUMBL
deltex (DTX, K06058) [EC 2.3.2.27]: human DTX2, DTX3L, DTX1, DTX3, DTX4
disintegrin and metalloproteinase domain-containing protein 17 (ADAM17, TACE, K06059) [EC 3.4.24.86]: human ADAM17
mastermind (MAML, K06061): human MAML3, MAML2, MAML1
histone acetyltransferase (PCAF, KAT2, K06062) [EC 2.3.1.48]: human KAT2A, KAT2B; budding yeast GCN5
SNW domain-containing protein 1 (SNW1, SKIIP, K06063): human SNW1; budding yeast PRP45
hairless (HAIRLESS, K06064)
nuclear receptor co-repressor 2 (NCOR2, SMRT, K06065): human NCOR2
CBF1 interacting corepressor (CIR, K06066): human CIRSR
histone deacetylase 1/2 (HDAC1_2, K06067) [EC 3.5.1.98]: human HDAC1, HDAC2; budding yeast RPD3
presenilin enhancer 2 (PSENEN, PEN2, K06170): human PSENEN
nicastrin (NCSTN, K06171): human NCSTN
gamma-secretase subunit APH-1 (APH1, K06172): human APH1A, APH1B
hairy and enhancer of split related with YRPW motif (HEY, K09091): human HEY1, HEY2, HEYL
Notch 2 (NOTCH2, K20994): human NOTCH2
Notch 3 (NOTCH3, K20995): human NOTCH3
Notch 4 (NOTCH4, K20996): human NOTCH4
jagged-2 (JAG2, K21635): human JAG2
ataxin-1 (ATXN1, K23616): human ATXN1L, ATXN1
Msx2-interacting protein (SPEN, SHARP, K25100): human SPEN
Notch-regulated ankyrin repeat-containing protein (NRARP, K26480): human NRARP
RBPJ-interacting and tubulin-associated protein 1 (RITA1, K28984): human RITA1

## Compounds
Notch intracellular domain (C22528)

## Network elements (human)
Notch signaling pathway (N00086)
Notch proteolytic activation (N01478)

## Related pathways
MAPK signaling pathway (map04010)

## Cross-references
GO: 0007219

## References
Hansson EM et al. Notch signaling in development and disease. Semin Cancer Biol 14:320-8 (2004) doi:10.1016/j.semcancer.2004.04.011
Callahan R and Egan SE. Notch signaling in mammary development and oncogenesis. J Mammary Gland Biol Neoplasia 9:145-63 (2004) doi:10.1023/B:JOMG.0000037159.63644.81
Zweidler-McKay PA and Pear WS. Notch and T cell malignancy. Semin Cancer Biol 14:329-40 (2004) doi:10.1016/j.semcancer.2004.04.012
Wu L and Griffin JD. Modulation of Notch signaling by mastermind-like (MAML) transcriptional co-activators and their involvement in tumorigenesis. Semin Cancer Biol 14:348-56 (2004) doi:10.1016/j.semcancer.2004.04.014
Tsukumo S and Yasutomo K. Notch governing mature T cell differentiation. J Immunol 173:7109-13 (2004) doi:10.4049/jimmunol.173.12.7109
Haltiwanger RS. Regulation of signal transduction pathways in development by glycosylation. Curr Opin Struct Biol 12:593-8 (2002) doi:10.1016/S0959-440X(02)00371-8
Koo EH and Kopan R. Potential role of presenilin-regulated signaling pathways in sporadic neurodegeneration. Nat Med 10 Suppl:S26-33 (2004) doi:10.1038/nm1065
Okano H et al. Musashi: a translational regulator of cell fate. J Cell Sci 115:1355-9 (2002)
Haltiwanger RS and Stanley P. Modulation of receptor signaling by glycosylation: fringe is an O-fucose-beta1,3-N-acetylglucosaminyltransferase. Biochim Biophys Acta 1573:328-35 (2002) doi:10.1016/S0304-4165(02)00400-2
Das G et al. The atypical cadherin Flamingo links Frizzled and Notch signaling in planar polarity establishment in the Drosophila eye. Dev Cell 2:655-66 (2002) doi:10.1016/S1534-5807(02)00147-8
Cooper MT and Bray SJ. Frizzled regulation of Notch signalling polarizes cell fate in the Drosophila eye. Nature 397:526-30 (1999) doi:10.1038/17395
Tanigaki K et al. Regulation of B cell development by Notch/RBP-J signaling. Semin Immunol 15:113-9 (2003) doi:10.1016/S1044-5323(03)00008-3
PubMed ids linked to this entry: 10028969, 11896183, 12015972, 12417415, 12464310, 12681948, 15272268, 15288257, 15288258, 15288260, 15300010, 15585829, 28487372
